Candidate Homo sapiens genes, from OCR of the figure and alias matching: CDC42, LPA, RHOA

Caption: PRG5 signaling in axon growth and neurite retraction. PRG5 induces filopodia and axon growth independent of Cdc42 and impedes RhoA-dependent neurite retraction. (A) Proposed model of PRG5 action on filopodia and axon growth. (B) Summary and proposed model of PRG5 signaling in the context of neurite growth inhibitors. The common neurite growth inhibitors Nogo-A and LPA (underscored light blue) act on their receptors, and their signaling pathway converge at the RhoA-Rho kinase pathway. PRG5 is localized in the plasma membrane and attenuates LPA and Nogo-A—induced neurite retraction and alleviates basal RhoA activation, whereas direct RhoA, ROCK or PIP5Kβ activation overcomes PRG5 induced neurites. Thus, PRG5 may act upstream of RhoA interfering with Nogo-A and LPA receptor signaling or alternatively PRG5 directly balances or impacts RhoA activation.
Paper: Plasticity-related Gene 5 (PRG5) Induces Filopodia and Neurite Growth and Impedes Lysophosphatidic Acid– and Nogo-A–mediated Axonal Retraction. Thomas Broggini, et al. Mol Biol Cell. 2010 Feb 15;21(4):521-537. PMC2820418, F12
Pathway figure: PRG5 signaling in axon growth and neurite retraction
